Pathway figure: Therapeutic Potential of HUMSCs in Female Reproductive Aging
Paper: Therapeutic Potential of HUMSCs in Female Reproductive Aging. Qiaojuan Mei, et al. Front Cell Dev Biol. 2021;9:650003. PMC8143192, F3
Text mining of the figure suggests these Homo sapiens genes: BAX, HGF, IGF1, MTOR
Text mining of the figure suggests these Mus musculus genes: Bax, Bc1, Hgf, Mtor

Caption: Possible mechanisms underlying the paracrine effect of human umbilical cord mesenchymal stem cells (HUMSCs). HUMSCs, HUMSCs-CM and HUMSCs-MVs all ameliorate ovarian senescence through paracrine effects. Regulation of Bax, Bcl-2, caspase-3 helps to inhibit apoptosis; VEGF, HGF, IGF-1 and angiopoietin play important roles in angiogenesis; Th1/Th2 cytokines play important roles in balanced local immune response; AMPK/mTOR signaling pathway plays an important role in antioxidant process. The mechanism of antifibrosis is not clear.
